3-Methyl-Saturated-Fatty-Acyl-CoA (cpd36261) in ModelSEED biochemistry

formula C26H39N7O17P3RS, charge -4; SMILES *CC(C)CC(=O)SCCNC(=O)CCNC(=O)[C@H](O)C(C)(C)COP(=O)([O-])OP(=O)([O-])OC[C@H]1O[C@@H](n2cnc3c(N)ncnc32)[C@H](O)[C@@H]1OP(=O)([O-])[O-]

Synonyms: a 3-methyl-branched 2,3,4-saturated fatty acyl-CoA

MetaCyc 3-Methyl-Saturated-Fatty-Acyl-CoA

Formed in:
- ATP + CoA + 3-Methyl-Saturated-Fatty-Acids <=> PPi + AMP + 3-Methyl-Saturated-Fatty-Acyl-CoA (rxn41627)
Consumed in:
- O2 + 2-Oxoglutarate + 3-Methyl-Saturated-Fatty-Acyl-CoA <=> CO2 + Succinate (rxn46333)